GOLGA4: innate immunity interactions
Curated in InnateDB. Organism: Homo sapiens.

- APP interacts with GOLGA4 (physical association). protein array, PMID 21832049